2-Arachidonoylglycerol
KEGG compound C13856
Also called: 2-Arachidonoyl-sn-glycerol; 2-AG

## Properties
Formula: C23H38O4
Exact mass: 378.2770
Mol weight: 378.54

## Pathways
Neuroactive ligand-receptor interaction (map04080)
Thermogenesis (map04714)
Retrograde endocannabinoid signaling (map04723)

## Classification
Lipids > GL  Glycerolipids > GL01 Monoradylglycerols > GL0101 Monoacylglycerols

## Cross-references
CAS: 53847-30-6
PubChem: 854101
ChEBI: 52392
LIPIDMAPS: LMGL01010023
PDB-CCD: ECB[PDBj]
NIKKAJI: J671.147B
